MNXR200888: reaction in the MetaNetX namespace

Reaction: (5S)-5-(2-methylpropyl)-3-[(2E,6R,8E,10E,12E)-6,8,10,12-tetramethyltetradeca-2,8,10,12-tetraenoyl]-2,5-dihydro-1H-pyrrol-2-one (MNXM1129098) = (5S)-3-[(1S,2R,4aR,6R,8aS)-2-(but-2-en-2-yl)-3,4a,6-trimethyl-1,2,4a,5,6,7,8,8a-octahydronaphthalene-1-carbonyl]-5-(2-methylpropyl)-2,5-dihydro-1H-pyrrol-2-one (MNXM1129101)
Mass and charge balanced.
Compounds:
- (5S)-5-(2-methylpropyl)-3-[(2E,6R,8E,10E,12E)-6,8,10,12-tetramethyltetradeca-2,8,10,12-tetraenoyl]-2,5-dihydro-1H-pyrrol-2-one (MNXM1129098; chebi:169930), C26H39NO2, charge 0, SMILES C/C=C(C)/C=C(C)/C=C(\C)C[C@H](C)CC/C=C/C(=O)C1=C[C@H](CC(C)C)NC1=O
- (5S)-3-[(1S,2R,4aR,6R,8aS)-2-(but-2-en-2-yl)-3,4a,6-trimethyl-1,2,4a,5,6,7,8,8a-octahydronaphthalene-1-carbonyl]-5-(2-methylpropyl)-2,5-dihydro-1H-pyrrol-2-one (MNXM1129101; chebi:169934), C26H39NO2, charge 0, SMILES C/C=C(\C)[C@@H]1C(C)=C[C@]2(C)C[C@H](C)CC[C@H]2[C@@H]1C(=O)C1=C[C@H](CC(C)C)NC1=O

The same reaction in each source database:
- Rhea 67308: (5S)-5-(2-methylpropyl)-3-[(2E,6R,8E,10E,12E)-6,8,10,12-tetramethyltetradeca-2,8,10,12-tetraenoyl]-2,5-dihydro-1H-pyrrol-2-one = (5S)-3-[(1S,2R,4aR,6R,8aS)-2-(but-2-en-2-yl)-3,4a,6-trimethyl-1,2,4a,5,6,7,8,8a-octahydronaphthalene-1-carbonyl]-5-(2-methylpropyl)-2,5-dihydro-1H-pyrrol-2-one
